Ortholog: EKC/KEOPS complex subunit LAGE3/PCC1
KEGG ortholog K15902
Symbol: LAGE3, PCC1

[Diseases]
  Galloway-Mowat syndrome (H01722)

[Functional classification]
  KEGG Orthology (KO) > Brite Hierarchies > Protein families: genetic information processing > Transfer RNA biogenesis
  Transfer RNA biogenesis > Eukaryotic type > tRNA modification factors > KEOPS/EKC complex

[Genes in model organisms]
  Homo sapiens (human): LAGE3
  Mus musculus (house mouse): Lage3
  Drosophila melanogaster (fruit fly): Tcs6
  Caenorhabditis elegans (nematode): F59A2.5
  Saccharomyces cerevisiae (budding yeast): PCC1
  Arabidopsis thaliana (thale cress): AT5G53045
  Rattus norvegicus (rat): Lage3
  Danio rerio (zebrafish): lage3
  Schizosaccharomyces pombe (fission yeast): pcc1
  Oryza sativa japonica (Japanese rice): 4346149, 9266043, 9272617

[References]
  Mao DY et al. Atomic structure of the KEOPS complex: an ancient protein kinase-containing molecular machine. Mol Cell 32:259-75 (2008) doi:10.1016/j.molcel.2008.10.002
  Srinivasan M et al. The highly conserved KEOPS/EKC complex is essential for a universal tRNA modification, t6A. EMBO J 30:873-81 (2011) doi:10.1038/emboj.2010.343
